EC 2.7.7.13, mannose-1-phosphate guanylyltransferase (SABIO-RK enzyme)
Other names: GTP:alpha-D-mannose-1-phosphate guanylyltransferase; GTP-mannose-1-phosphate guanylyltransferase; PIM-GMP (phosphomannose isomerase-guanosine 5'-diphospho-D-mannose pyrophosphorylase); GDP-mannose pyrophosphorylase; guanosine 5'-diphospho-D-mannose pyrophosphorylase; guanosine diphosphomannose pyrophosphorylase; guanosine triphosphate-mannose 1-phosphate guanylyltransferase; mannose 1-phosphate guanylyltransferase (guanosine triphosphate)
Class: Transferases > Transferring phosphorous-containing groups > Nucleotidyltransferases

Reactions measured:
- GTP + D-Mannose 1-phosphate <-> Diphosphate + GDPmannose
- GTP + D-Glucose 1-phosphate <-> Diphosphate + GDPglucose
- GTP + D-Mannose 1-phosphate <-> Diphosphate + GDP-D-mannose
- GTP + alpha-D-Mannose 1-phosphate <-> Diphosphate + GDP-alpha-D-mannose